Reaction: 19-hydroxytestosterone,NADPH---hemoprotein reductase:oxygen 19-oxidoreductase
KEGG reaction R04761

[Equation]
19-Hydroxytestosterone + [Reduced NADPH---hemoprotein reductase] + Oxygen <=> 19-Oxotestosterone + [Oxidized NADPH---hemoprotein reductase] + 2 H2O

[Compounds]
* H2O (C00001, H2O)
* Oxygen (C00007, O2)
* [Reduced NADPH---hemoprotein reductase] (C03024)
* [Oxidized NADPH---hemoprotein reductase] (C03161)
* 19-Hydroxytestosterone (C05294, C19H28O3)
* 19-Oxotestosterone (C05295, C19H26O3)

[Substrate-product pairs]
* 19-Hydroxytestosterone / 19-Oxotestosterone (RC00893)

[Pathways]
* Steroid hormone biosynthesis (map00140)
* Metabolic pathways (map01100)

[Enzymes]
* aromatase (EC 1.14.14.14)

[Orthologs]
* aromatase (CYP19A, K07434): human CYP19A1

[Comment]
* aromatase, ARO
* following after R02501
* subsequently R03087

[Cross-references]
* RHEA: 38186
